SCUBE3: pathway-derived functional interactions
Reactome functional interaction network. Organism: Homo sapiens.

SCUBE3 is acted on by [catalysis] MMP2, MMP9.